A KEGG ortholog group

Reactions catalysed
- UDP-N-acetyl-D-glucosamine + G00014 <=> UDP + G00015 (R05985)

Pathways
- N-Glycan biosynthesis (map00510)
- Various types of N-glycan biosynthesis (map00513)
- Metabolic pathways (map01100)

Modules
- N-glycan biosynthesis, complex type (M00075)

Diseases
- Congenital disorders of glycosylation type II (H00119)

Functional classification
- KEGG Orthology (KO) > Brite Hierarchies > Protein families: metabolism > Glycosyltransferases
- Enzymes > 2. Transferases > 2.4  Glycosyltransferases > 2.4.1  Hexosyltransferases > 2.4.1.143  alpha-1,6-mannosyl-glycoprotein 2-beta-N-acetylglucosaminyltransferase
- Glycosyltransferases > Glycan extension > N-Glycan
- Glycosyltransferase reactions [br08203.html] > N-Acetylglucosaminyltransferase reactions

The ortholog described above: alpha-1,6-mannosyl-glycoprotein beta-1,2-N-acetylglucosaminyltransferase
KEGG ortholog K00736
Symbol: MGAT2
EC: 2.4.1.143

Genes in model organisms
- Homo sapiens (human): MGAT2
- Mus musculus (house mouse): Mgat2
- Drosophila melanogaster (fruit fly): Mgat2
- Caenorhabditis elegans (nematode): gly-20
- Arabidopsis thaliana (thale cress): AT2G05320
- Rattus norvegicus (rat): Mgat2
- Danio rerio (zebrafish): mgat2, si:ch73-91k6.2
- Oryza sativa japonica (Japanese rice): 136351054, 9266501

Cross-references
- GO: 0008455
- CAZy: GT16

References
- Bendiak B and Schachter H. Control of glycoprotein synthesis. Kinetic mechanism, substrate specificity, and inhibition characteristics of UDP-N-acetylglucosamine:alpha-D-mannoside beta 1-2 N-acetylglucosaminyltransferase II from rat liver. J Biol Chem 262:5784-90 (1987) PMID:2952645
